Pathway: peptidoglycan biosynthesis
Organism: Rhodococcus jostii (strain RHA1)

Class: Cell wall biogenesis

Member: D-alanine--D-alanine ligase, gene ddl (RHA1_ro06507), UniProt Q0S2F6, EC 6.3.2.4
  2 D-alanine + ATP = D-alanyl-D-alanine + ADP + phosphate + H(+) [RHEA:11224]
  Cofactors: Mg(2+), Mn(2+)
  Location: Cytoplasm
  Evidence for the pathway: by sequence model
Member: Phospho-N-acetylmuramoyl-pentapeptide-transferase, gene mraY (RHA1_ro01091), UniProt Q0SHR8, EC 2.7.8.13
  UDP-N-acetyl-alpha-D-muramoyl-L-alanyl-gamma-D-glutamyl-meso-2,6-diaminopimeloyl-D-alanyl-D-alanine + di-trans,octa-cis-undecaprenyl phosphate = di-trans,octa-cis-undecaprenyl diphospho-N-acetyl-alpha-D-muramoyl-L-alanyl-D-glutamyl-meso-2,6-diaminopimeloyl-D-alanyl-D-alanine + UMP [RHEA:28386]
  Cofactors: Mg(2+)
  Location: Cell membrane; Multi-pass membrane protein
  Evidence for the pathway: by sequence model
Member: UDP-N-acetylmuramate--L-alanine ligase, gene murC (RHA1_ro01087), UniProt Q0SHS2, EC 6.3.2.8
  UDP-N-acetyl-alpha-D-muramate + L-alanine + ATP = UDP-N-acetyl-alpha-D-muramoyl-L-alanine + ADP + phosphate + H(+) [RHEA:23372]
  Location: Cytoplasm
  Evidence for the pathway: by sequence model
Member: UDP-N-acetylmuramoylalanine--D-glutamate ligase, gene murD (RHA1_ro01090), UniProt Q0SHR9, EC 6.3.2.9
  UDP-N-acetyl-alpha-D-muramoyl-L-alanine + D-glutamate + ATP = UDP-N-acetyl-alpha-D-muramoyl-L-alanyl-D-glutamate + ADP + phosphate + H(+) [RHEA:16429]
  Location: Cytoplasm
  Evidence for the pathway: by sequence model
Member: UDP-N-acetylglucosamine--N-acetylmuramyl-(pentapeptide) pyrophosphoryl-undecaprenol N-acetylglucosamine transferase, gene murG (RHA1_ro01088), UniProt Q0SHS1, EC 2.4.1.227
  di-trans,octa-cis-undecaprenyl diphospho-N-acetyl-alpha-D-muramoyl-L-alanyl-D-glutamyl-meso-2,6-diaminopimeloyl-D-alanyl-D-alanine + UDP-N-acetyl-alpha-D-glucosamine = di-trans,octa-cis-undecaprenyl diphospho-[N-acetyl-alpha-D-glucosaminyl-(1->4)]-N-acetyl-alpha-D-muramoyl-L-alanyl-D-glutamyl-meso-2,6-diaminopimeloyl-D-alanyl-D-alanine + UDP + H(+) [RHEA:31227]
  Location: Cell membrane; Peripheral membrane protein; Cytoplasmic side
  Function: Cell wall formation. Catalyzes the transfer of a GlcNAc subunit on undecaprenyl-pyrophosphoryl-MurNAc-pentapeptide (lipid intermediate I) to form undecaprenyl-pyrophosphoryl-MurNAc-(pentapeptide)GlcNAc (lipid intermediate II).
  Evidence for the pathway: by sequence model
